MNXR152134: 13-HODE:NAD oxidoreductase

Reaction: NADH + (9Z,11E)-13-Oxooctadeca-9,11-dienoic acid = (9Z,11E)-(13S)-13-Hydroxyoctadeca-9,11-dienoic acid + NAD(+)
Not balanced or not checked.
Compounds:
- NADH (MNXM10; chebi:57945), C21H27N7O14P2, charge -2, SMILES NC(=O)C1=CN([C@@H]2O[C@H](COP(=O)([O-])OP(=O)([O-])OC[C@H]3O[C@@H](N4C=NC5=C4N=CN=C5N)[C@H](O)[C@@H]3O)[C@@H](O)[C@H]2O)C=CC1
- (9Z,11E)-13-Oxooctadeca-9,11-dienoic acid (MNXM726011; biggM:13oocdcy1829Z11Ea)
- (9Z,11E)-(13S)-13-Hydroxyoctadeca-9,11-dienoic acid (MNXM730622; biggM:13Shocdcy1829Z11Ea)
- NAD(+) (MNXM8; chebi:57540), C21H26N7O14P2, charge -1, SMILES NC(=O)C1=CC=C[N+]([C@@H]2O[C@H](COP(=O)([O-])OP(=O)([O-])OC[C@H]3O[C@@H](N4C=NC5=C4N=CN=C5N)[C@H](O)[C@@H]3O)[C@@H](O)[C@H]2O)=C1
EC numbers: 1.1.1.-

The same reaction in each source database:
- BiGG 13HODEOR (13-HODE:NAD oxidoreductase): H+ + Nicotinamide adenine dinucleotide - reduced + (9Z,11E)-13-Oxooctadeca-9,11-dienoic acid = Nicotinamide adenine dinucleotide + (9Z,11E)-(13S)-13-Hydroxyoctadeca-9,11-dienoic acid
